NADH to cytochrome bo oxidase electron transfer I

Organisms with evidence: Synechococcus elongatus PCC 7942 = FACHB-805, Escherichia coli K-12
Source: MetaCyc

Identifier: PWY0-1335
Pathway class: Aerobic Respiration; Electron Transfer Chains
Expected taxonomic range: Bacteria
Key reactions: cytochrome bo3 terminal oxidase; NADH:ubiquinone oxidoreductase (H+-transporting)

Steps:
1. 5 H+ + NADH + a ubiquinone <=> 4 H+ [out] + NAD+ + an ubiquinol (EC 7.1.1.2; NADH-DEHYDROG-A-RXN)
   enzyme: proton-translocating NADH-quinone oxidoreductase [Synechococcus elongatus], encoded by cupS (Q8VPV6) + cupA (Q8VPV7) + ndhF3 (Q8VPV9) + ndhD3 (Q31LE7)
2. oxygen + 5 H+ + 2 ubiquinol => 2 H2O + 2 ubiquinone + 5 H+ [out] (EC 7.1.1.3; RXN0-5268)
   enzyme: ubiquinol oxidase (H+-transporting) [Escherichia coli], encoded by cyoD (b0429) + cyoA (b0432) + cyoB (b0431) + cyoC (b0430); cofactors: heme o, Cu2+, protoheme; activated by a phospholipid; inhibited by nitric oxide, 2-n-heptyl-4-hydroxyquinoline-N-oxide, N,N-Dimethylformamide (noncompetitive), Co2+, N,N-dimethylacetamide (noncompetitive), Cd2+, piericidin A, Zn2+, azide, formamide (noncompetitive), hydroxylamine, potassium cyanide, hydrogen sulfide

Genes (8): cupS, cupA, ndhF3, ndhD3, cyoD, cyoA, cyoB, cyoC
